Relations of Homo sapiens D2HGDH in Comparative Toxicogenomics Database, through Pathway Commons
Gene-to-gene relations here were derived automatically, often by joining two papers through a shared chemical. They need not mean that one gene acts on the other.

D2HGDH changes the state of HIF1A [PMID 15609246, 19263519]; VHL [PMID 15609246, 19263519].
D2HGDH controls consumption of 2-hydroxyglutaric acid [PMID 15609246].
D2HGDH has its expression controlled by INS [PMID 28628672].
D2HGDH is affected by 3-isobutyl-1-methyl-7H-xanthine [PMID 28628672]; 4,4'-sulfonyldiphenol [PMID 28628672, 34186270]; 5-methyl-4-oxido-2-pyrazin-4-iumcarboxylic acid [PMID 25352640]; Aflatoxin B2 alpha [PMID 30157460]; Arsenic [PMID 25304211]; CGP 52608 [PMID 28238834]; acrylamide [PMID 32763439]; aflatoxin B1 [PMID 30157460]; benzo[a]pyrene [PMID 27901495, 30157460]; bisphenol A [PMID 28628672, 34186270]; bisphenol F [PMID 28628672]; cadmium atom [PMID 24376830]; cisplatin [PMID 27392435]; dexamethasone [PMID 28628672]; glycidyl methacrylate [PMID 36641056]; indometacin [PMID 28628672]; iron dichloride [PMID 35984750]; lead(0) [PMID 31636367]; sunitinib [PMID 31533062]; temozolomide [PMID 31758290]; valproic acid [PMID 29154799].
D2HGDH is in a complex with RORA.